Organism: Escherichia coli K-12 MG1655
Location: Cell inner membrane; Multi-pass membrane protein
General function: Involved in transporter activity
Specific function: Responsible for melibiose transport. It is capable of using hydrogen, sodium, and lithium cations as coupling cations for cotransport, depending on the particular sugar transported (symport system)

Metabolites
beta-D-Galactose; Hydrogen (gas); Hydrogen ion; Lithium; Melibiose; Methyl-beta-D-galactoside; Sodium; Thiomethylgalactoside; Uridine diphosphategalactose

Gene Ontology
Component: cell part; membrane
Function: transporter activity
Process: cation transport; establishment of localization; ion transport; monovalent inorganic cation transport; sodium ion transport; transport

References
PMID 9278503, PMID 1730719, PMID 7610040, PMID 15919996, PMID 16738553, PMID 8672452, PMID 1872836, PMID 6323466

Protein: Melibiose carrier protein (melB, b4120, UniProt P02921); also called Melibiose permease, Melibiose transporter, Na+ (Li+)/melibiose symporter, Thiomethylgalactoside permease II